SHISA5 (shisa homolog 5 (Xenopus laevis))
Signalling relations curated in SPIKE. Organism: Homo sapiens.

Interacts with: COPS5 (Y2H) [PMID 18624398]